Camptothecin (cpd01304) in ModelSEED biochemistry

formula C20H16N2O4, charge 0, mass 348.0; SMILES CC[C@@]1(O)C(=O)OCc2c1cc1n(c2=O)Cc2cc3ccccc3nc2-1; InChIKey VSJKWCGYPAHWDS-FQEVSTJZSA-N

Synonyms: (+)-camptothecine; (S)-camptothecine; (s)-camptothecine; D-camptothecine; camptothecine; d-camptothecine

KEGG C01897; MetaCyc CPD-11776

Formed in:
- Deoxypumiloside => D-Glucose + Camptothecin (rxn41051)
Consumed in:
- Camptothecin => Deoxypumiloside (rxn12134)
- Camptothecin => Strictosamide (rxn21166)